# 2,4-diacetylphloroglucinol acetylhydrolase
KEGG reaction R12392

[Equation]
2,4-Diacetylphloroglucinol + H2O <=> 2-Acetylphloroglucinol + Acetate

[Compounds]
H2O (C00001, H2O)
Acetate (C00033, C2H4O2)
2-Acetylphloroglucinol (C21895, C8H8O4)
2,4-Diacetylphloroglucinol (C21896, C10H10O5)

[Substrate-product pairs]
2-Acetylphloroglucinol / 2,4-Diacetylphloroglucinol (RC00801)
Acetate / 2,4-Diacetylphloroglucinol (RC03584)

[Enzymes]
2,4-diacetylphloroglucinol hydrolase (EC 3.7.1.24)

[Orthologs]
2,4-diacetylphloroglucinol hydrolase (phlG, K23519)
